Pathway: methylglyoxal degradation
Organism: Yersinia pseudotuberculosis serotype IB (strain PB1/+)

Class: Secondary metabolite metabolism

Sub-pathway: (R)-lactate from methylglyoxal
Step 2 of 2: Hydroxyacylglutathione hydrolase, gene gloB (YPTS_3085), UniProt B2KAD1, EC 3.1.2.6
  an S-(2-hydroxyacyl)glutathione + H2O = a 2-hydroxy carboxylate + glutathione + H(+) [RHEA:21864]
  Cofactors: Zn(2+)
  Function: Thiolesterase that catalyzes the hydrolysis of S-D-lactoyl-glutathione to form glutathione and D-lactic acid.
  Evidence for the pathway: by sequence model
